MIBiG BGC0001232: leucanicidin

Organism: Kitasatospora sp. MBT66 (NCBI taxon 1444769)
Biosynthetic class: PKS
Locus: NZ_JAIY01000017.1, positions 1-40233
Annotation: completeness unknown, quality questionable, entry retired (Entry is spread over multiple contigs).

Cluster continues on NZ_JAIY01000011.1

Compounds
- leucanicidin: C42H70O13, 782.4816 Da; SMILES CO[C@H]1[C@H](OC2CC(O)(OC(C(C)C)C2C)C(C)C(O)C(C)C2OC(=O)\C(OC)=C\C(\C)=C\C(C)C(O)C(C)C\C(C)=C\C=C\C2OC)O[C@@H](C)[C@H](O)[C@H]1O; database ids npatlas:NPA03336

References: PMID 26675041